# thromboxane
Type: small molecule
Organism: Homo sapiens
Identifier: CHEBI:26995

Targets:
1. thromboxane (small molecule) up-regulates the activity of TBXA2R by chemical activation. PMID 19747485